MNXR129811: glutathione transferase

Reaction: S-(4-Nitrophenyl-2-oxa-1,3-diazole)glutathione (MNXM169036) + chloride (MNXM735978) = 4-chloro-7-nitrobenzofurazan (MNXM37377) + glutathione (MNXM490899)
Not balanced or not checked.
EC numbers: 2.5.1.18 (glutathione transferase)

The same reaction in each source database:
- SABIO-RK 10537: Reduced glutathione + 7-Chloro-4-nitrobenzo-2-oxa-1,3-diazole = HCl + S-(4-Nitrophenyl-2-oxa-1,3-diazole)glutathione
